ADH2 (SGD:S000004918)
GO-CAM causal activity model. Organism: Saccharomyces cerevisiae S288C.

Annotated activities:
- ADH2 has alcohol dehydrogenase (NAD+) activity [PMID 3546317]
- ADH2 acts in L-leucine catabolic process [PMID 12499363]
- ADH2 acts in ethanol metabolic process [PMID 3546317]
- ADH2 has zinc ion binding [PMID 30358795]
Other statements:
- ADH2 (located in cytoplasm) [PMID 11914276]
- ADH2 (located in cytoplasm) [PMID 14562095]